Curated chemical-gene interactions, Comparative Toxicogenomics Database
Organism: Homo sapiens

The compound results in increased activity of protein:
- CASP3, CASP7, CASP8, CASP9 (PMID 27270451)

The compound results in decreased expression of:
- BID (PMID 27270451)

Effects on cell and tissue processes:
- the compound results in increased apoptotic process, in Lung, Cell Line, Tumor (PMID 27270451)
- the compound results in decreased cell population proliferation, in Lung, Cell Line, Tumor (PMID 27270451)
- the compound affects regulation of mitochondrial membrane potential, in Lung, Cell Line, Tumor (PMID 27270451)

Compound: sesamol (MeSH C025583)
